Relations of Homo sapiens SHROOM4 in Comparative Toxicogenomics Database, through Pathway Commons
This database curates links between chemicals and genes. Its gene-to-gene pairs are inferred by rule, often only because both genes are linked to the same chemical, so the cited papers may not show a direct effect.

SHROOM4 has its expression controlled by TGFB1 [PMID 30165855].
SHROOM4 is affected by 17beta-estradiol [PMID 30165855]; FR900359 [PMID 37730182]; Resveratrol [PMID 23557933]; aristolochic acid A [PMID 33212167]; benzo[a]pyrene [PMID 27901495]; bisphenol A [PMID 31601247]; doxorubicin [PMID 29803840]; fulvestrant [PMID 31601247]; nickel atom [PMID 25583101]; paracetamol [PMID 26690555, 33387578]; sunitinib [PMID 31533062]; temozolomide [PMID 31758290]; urethane [PMID 28818685]; valproic acid [PMID 29154799].